Organism: Homo sapiens (Human)

Member: UDP-N-acetylglucosamine transferase subunit ALG13, gene ALG13, UniProt Q9NP73, EC 2.4.1.141
  an N-acetyl-alpha-D-glucosaminyl-diphospho-di-trans,poly-cis-dolichol + UDP-N-acetyl-alpha-D-glucosamine => an N,N'-diacetylchitobiosyl-diphospho-di-trans,poly-cis-dolichol + UDP + H(+) [RHEA:23380] PMID:22492991, PMID:36200043
  Location: [Isoform 2]: Endoplasmic reticulum membrane; Peripheral membrane protein
  Evidence for the pathway: experimental (PMID:22492991, PMID:36200043)

Pathway: protein glycosylation ([isoform 2]: protein modification) in Homo sapiens (Human).
